Pathway figure: Intersection of Acute Kidney Injury and Non-Coding RNAs: Inflammation
Paper: The Intersection of Acute Kidney Injury and Non-Coding RNAs: Inflammation. Bojun Li, et al. Front Physiol. 2022;13:923239. PMC9218900, F3
Candidate Homo sapiens genes, from OCR of the figure and alias matching: STAT3, NFKBIZ, IRAK1, IRAK4, TRAF6, HMGB1, REL, NLRP3, GSDMD

Caption: When cells are exposed to a variety of stimuli (inflammatory factors, bacterial infection, oxidative stress, etc.,). IκB flows through the degradation of the IKK phosphorylated proteasome, leading to abnormal NF-κB activation and nuclear translocation, thus promoting the transcription and translation of inflammation-related genes. The acute inflammatory cytokines TNF-α and IL-1β induce the activation of the NF-κB signaling pathway by activating the membrane receptors TNFR-1 and IL-1R, respectively. Activation of TLR4, a receptor on the renal tubular epithelial cell membrane, can form a complex of related factors to activate the NF-κB signal transduction pathway. SIRT1 reduces NF-κB activity and indirectly inhibits the expression of downstream inflammatory cytokines. Inflammasomes located in the cytoplasm can activate caspase-1 to release pro-inflammatory factors such as IL-1β and IL-18, and finally produce an inflammatory response. The current research suggests that ncRNAs play an important role in regulating the inflammatory response of AKI, and they are involved in regulating the NF-KB pathway and cell pyroptosis at the transcription level, thus regulating the inflammatory response. In the inflammatory response of AKI, ncRNAs usually work in the following ways: 1) miRNA directly targets the 3′-untranslated region (3′-UTR) of the target mRNA to inhibit transcription; 2) lncRNAs and circRNAs, commonly bind directly to miRNAs through competitive endogenous RNAs (ceRNAs) that promote up-regulation of target mRNA levels.
